Pathway figure: Gallic Acid Can Promote Low-Density Lipoprotein Uptake in HepG2 Cells via Increasing Low-Density Lipoprotein Receptor Accumulation
Paper: Gallic Acid Can Promote Low-Density Lipoprotein Uptake in HepG2 Cells via Increasing Low-Density Lipoprotein Receptor Accumulation. Dongying Zhang, et al. Molecules. 2024 May;29(9). PMC11085419, F5
Text mining of the figure suggests these Homo sapiens genes: EGFR, LDLR, WAS, FOXO3, HNF1A, PCSK9

Caption: Schematic representation of the pathway mechanism by which GA can promote LDL uptake by HepG2 cells by increasing LDLR accumulation
